MNXR150950: aldehyde:quinone oxidoreductase

Reaction: Quinone + an aldehyde + H2O = a quinol + Fatty acid
Not balanced or not checked.
Compounds:
- Quinone (MNXM1776; keggC:C15602)
- an aldehyde (MNXM277; chebi:17478), CHO*, charge 0, SMILES [*]C=O
- H2O (WATER; mnx:WATER), H2O, charge 0, SMILES [H]O[H]
- a quinol (MNXM4100; metacycM:Reduced-Quinones), C6H2O2*4, charge 0, SMILES [*]C1=C([*])C(O)=C([*])C([*])=C1O
- Fatty acid (MNXM739606; keggC:C00162), CHO2*, charge 0, SMILES [*]C(=O)O
EC numbers: 1.2.5.2 (aldehyde dehydrogenase (quinone))

The same reaction in each source database:
- KEGG R10912 (aldehyde:quinone oxidoreductase): Aldehyde + Quinone + H2O <=> Fatty acid + Hydroquinone
